MNXR204981: reaction in the MetaNetX namespace

Reaction: PMF [side 1] + Gemfibrozil glucuronide [side 1] = PMF [side 2] + Gemfibrozil glucuronide [side 2]
Mass and charge balanced. Transport between compartments.

The same reaction in each source database:
- VMH GMFL_GLCt2: h [extracellular] + Gemfibrozil 1-O-Beta-Glucuronide [extracellular] => h [cytosol] + Gemfibrozil 1-O-Beta-Glucuronide [cytosol]
- VMH GMFL_GLCt2pp: h [periplasm] + Gemfibrozil 1-O-Beta-Glucuronide [periplasm] => h [cytosol] + Gemfibrozil 1-O-Beta-Glucuronide [cytosol]
